L19_leader regulon
Clostridium kluyveri DSM 555, RegPrecise 3

Biological process: Ribosome biogenesis
Regulator family: RF00556
Regulog: L19_leader - Clostridiaceae
Regulator type: RNA regulatory element
Size: 1 genes in 1 operons
Method: comparative genomics reconstruction; positions are relative to the first gene's start codon

Regulated operons:
Operon rplS
  Element: GGGCGTTCCTCTGTC... at -68 (score 22.1)
  rplS (CKL_1406): LSU ribosomal protein L19p
